Micu2 (MGI:MGI:1915764)
GO-CAM causal activity model. Organism: Mus musculus.

Other statements:
- Micu2 (located in mitochondrion) [PMID 18614015]